Type: complex
Organism: Homo sapiens

Curated causal relations that act on it:
1. NHEJ1 (Non-homologous end-joining factor 1) up-regulates the activity of [this complex] by binding.
  Evidence (PMID 25661488; Homo sapiens, HeLa cell): Here we report that Akt phosphorylates XLF (XRCC4 like factor, also called NHEJ1) at T181, to dissociate XLF from the XRCC4 (X-ray repair cross-complementing protein 4)/DNA ligase IV (LIG4) complex and subsequently triggers XLF cytoplasmic translocation, leading to XLF ubiquitination by SCFβ-TRCP in a CKI-dependent manner.
2. LIG4 (DNA ligase 4) is a component of [this complex].
  Evidence (PMID 19837014; in vitro): The DNA ligase IV-Xrcc4 complex is responsible for the ligation of broken DNA ends in the non-homologous end-joining (NHEJ) pathway of DNA double strand break repair in mammals.
3. XRCC4 (DNA repair protein XRCC4) is a component of [this complex].
  Evidence (PMID 19837014; in vitro): The DNA ligase IV-Xrcc4 complex is responsible for the ligation of broken DNA ends in the non-homologous end-joining (NHEJ) pathway of DNA double strand break repair in mammals.

Regulated entity: Lig4-Xrcc4 complex
Identifier: SIGNOR-C354
Members: LIG4, XRCC4